EC 1.13.11.17: indole 2,3-dioxygenase

Other names: indole oxidase
Class: Oxidoreductases (EC 1.-.-.-) > Acting on single donors with incorporation of molecular oxygen (oxygenases). The oxygen incorporated need not be derived from O2 (EC 1.13.-.-) > With incorporation of two atoms of oxygen (EC 1.13.11.-)
Reaction catalysed:
- indole + O2 = 2-formamidobenzaldehyde
Rhea reactions: indole + O2 = 2-formamidobenzaldehyde (RHEA:11212)
Comments:
- Enzymes from the plants Tecoma stans, Jasminum grandiflorum and Zea mays are flavoproteins containing copper.
- They are part of enzyme systems that form either anthranil (3,4-benzoisoxazole) (Tecoma stans), anthranilate (Jasminum grandiflorum) or both (Zea mays) as the final product.
- A second enzyme from Tecoma stans is not a flavoprotein, does not require copper, and is part of a system that forms anthranilate as the final product.
